Organism: Arabidopsis thaliana
Source: PlantGSEA

Genes (6):
- IRX6 (COBRA-like extracellular glycosyl-phosphatidyl inositol-anchored protein family)
- COBL6 (COBRA-like protein 6 precursor)
- COBL1 (COBRA-like protein 1 precursor)
- COBL2 (COBRA-like protein 2 precursor)
- COB (COBRA-like extracellular glycosyl-phosphatidyl inositol-anchored protein family)
- COBL5 (COBRA-like protein 5 precursor)

Gene list: COBRA_GENE_FAMILY_SUBFAMILY1
COBRA Gene Family ,subfamily1
Collection: other
